Pathway figure: (Bio)chemical Base of Flower Colour in Bidens ferulifolia
Paper: The (Bio)chemical Base of Flower Colour in Bidens ferulifolia . Benjamin Walliser, et al. Plants (Basel). 2022 May;11(10):1289. PMC9145775, F3

Caption: Overview of the biosynthetic pathway of flavonoids in Bidens ferulifolia and the general structure of chalcones and aurones. ANS: anthocyanidin synthase, AUS: aurone synthase, CH3H: chalcone 3-hydroxylase, CH3′H: chalcone 3′-hydroxylase, CHI: chalcone isomerase, CHR: chalcone reductase, CHS: chalcone synthase, DFR: dihydroflavonol 4-reductase, F3′H: flavonoid 3’-hydroxylase, FHT: flavanone 3-hydroxylase, FNSII: flavone synthase II.
